Regulon: BfrR regulon
Species: Bifidobacterium longum subsp. infantis ATCC 15697
Database: RegPrecise 3
Biological process: Fructooligosaccharides utilization
Regulator family: LacI
Regulator locus tag: Blon_2057
Regulog: BfrR - Bifidobacteriaceae
Regulator type: Transcription factor
Size: 6 genes in 1 operons
Method: comparative genomics reconstruction; positions are relative to the first gene's start codon

Regulated operons:
Operon bfrB-bfrC-bfrD-PF04854-bfrR-bfrA
  Sites: TGAGATAAACGATTAACATT at -156 (score 5.9); GACATTAATCGATTAACGTC at -135 (score 4.9)
  bfrB (Blon_2061): Putative fructooligosaccharide ABC transporter, substrate-binding component
  bfrC (Blon_2060): Putative fructooligosaccharide ABC transporter, permease component 1
  bfrD (Blon_2059): Putative fructooligosaccharide ABC transporter, permease component 2
  PF04854 (Blon_2058): Predicted integral membrane protein, DUF624
  bfrR (Blon_2057): Putative transcriptional regulator of fructooligosaccharide utilization, LacI-family
  bfrA (Blon_2056): Beta-fructosidase (EC 3.2.1.26)
